Pathway figure: Small-molecule modulators of INAVA cytosolic condensate and cell–cell junction assemblies
Paper: Small-molecule modulators of INAVA cytosolic condensate and cell–cell junction assemblies. Denis Chang, et al. J Cell Biol. 2021 Sep 6;220(9):e202007177. PMC8276315, F8
Automatic matches of the figure's words to Homo sapiens gene names (unchecked): INAVA, TRAF6, NOD2, MTOR

Caption: Model of INAVA biology. ARNO and inhibitors of the Rho–ROCK pathway mediate INAVA localization at cellular junctions. In the cytosol, INAVA promotes IL-1β–TRAF6 inflammatory stress signaling and the muramyl dipeptide (MDP)–NOD2 pathway. Proteotoxic stress (ROS, inhibitors of HSP90 and the proteasome) induce cytosolic INAVA condensates containing the E3 ligase βTrCP2 and conjugated ubiquitin. Inhibitors of p38α, mTOR, and translation induce the resolution of stress-induced INAVA condensates. Ub, ubiquitin.
